Relations of Homo sapiens CRHR1 in Comparative Toxicogenomics Database, through Pathway Commons
This database curates links between chemicals and genes. Its gene-to-gene pairs are inferred by rule, often only because both genes are linked to the same chemical, so the cited papers may not show a direct effect.

CRHR1 catalyses a step that precedes the step catalysed by CGA [PMID 20702571, 23071612]; CGB3 [PMID 19541795, 20702571]; CGB5 [PMID 19541795, 20702571]; CGB8 [PMID 19541795, 20702571]; LHB [PMID 20702571, 23071612].
CRHR1 changes the state of ARRB2 [PMID 20702571, 25191754]; CARM1 [PMID 20360387, 20702571]; DISC1 [PMID 16293762, 20702571]; ESR1 [PMID 20360387, 20702571]; GLP1R [PMID 20702571, 25191754]; GRK2 [PMID 20702571, 25191754]; HRH2 [PMID 20702571]; INHBA [PMID 20074812, 20702571]; PDE4B [PMID 16293762, 20702571]; PRL [PMID 20074812, 20702571]; PTK2 [PMID 12826277, 20702571]; RAP1B [PMID 20702571, 21693435]; TFF1 [PMID 20360387, 20702571].
CRHR1 controls production of 3',5'-cyclic AMP [PMID 20702571].
CRHR1 has its state changed by ADCYAP1 [PMID 19926922, 20702571]; ADCYAP1R1 [PMID 19926922, 20702571]; ADIPOQ [PMID 19081562, 20702571]; AKR1C4 [PMID 20702571, 21570127]; BMP2 [PMID 20639315, 20702571, 23313114]; CGA [PMID 20702571, 20926582]; CGB3 [PMID 16085667, 18191855, 18832102, 19368227, 19541795, 20130263 and 12 more]; CGB5 [PMID 16085667, 18191855, 18832102, 19368227, 19541795, 20130263 and 12 more]; CGB8 [PMID 16085667, 18191855, 18832102, 19368227, 19541795, 20130263 and 12 more]; CX3CL1 [PMID 18292196, 20702571]; CYP11A1 [PMID 11502818, 15819722, 20702571]; F2 [PMID 20702571, 22207716]; F2R [PMID 20702571, 22207716]; F2RL3 [PMID 20702571, 22207716]; FGF9 [PMID 20702571, 22798350, 22872763]; FSHB [PMID 17099214, 17656051, 18325989, 18511507, 18535249, 19081562 and 13 more]; GNRH1 [PMID 19261682, 20702571]; GSTA1 [PMID 20702571, 23650189]; GSTA3 [PMID 18426392, 20702571, 23650189]; HSD3B1 [PMID 16054388, 20702571]; IGF1 [PMID 17656051, 19081562, 20702571, 21239528, 21315524, 21885231 and 3 more]; LEP [PMID 19849856, 20702571]; LEPR [PMID 19849856, 20702571]; LHB [PMID 16740971, 17154301, 19617652, 19926922, 20702571, 21220312 and 7 more]; NAMPT [PMID 20702571, 23315983].
CRHR1 has its state changed by NOG [PMID 20639315, 20702571]; NR5A1 [PMID 20045459, 20702571]; PAEP [PMID 15852231, 20702571]; PAPPA [PMID 20130263, 20702571]; POMC [PMID 19489000, 20702571, 21332028]; PRL [PMID 12650681, 20702571]; RAD50 [PMID 20702571, 21520325]; SMAD2 [PMID 20702571]; SMAD3 [PMID 20702571]; TGFB1 [PMID 18511507, 20702571]; TNF [PMID 16891052, 19092986, 20702571]; VIP [PMID 19926922, 20702571].
CRHR1 is affected by (+)-catechin [PMID 24763279]; 17beta-estradiol [PMID 20702571]; 2,3,7,8-tetrachlorodibenzodioxine [PMID 21296121, 29704546]; 4,4'-sulfonyldiphenol [PMID 31601247]; CGP 52608 [PMID 28238834]; CH-223191 [PMID 29704546]; N-methyl-4-phenylpyridinium [PMID 12710931]; Resveratrol [PMID 23557933]; antalarmin; astressin; benzo[a]pyrene [PMID 27901495, 30157460]; butanal [PMID 26079696]; diazinon [PMID 22964155]; disodium selenite [PMID 18175754]; hydrogen peroxide [PMID 12419474]; lead(0) [PMID 19921347]; ochratoxin A [PMID 29098329]; paracetamol [PMID 26690555, 29067470]; pentanal [PMID 26079696]; progesterone [PMID 20702571]; propanal [PMID 26079696]; rifampicin [PMID 24552687]; tebuconazole [PMID 30458266]; triazoles; valproic acid [PMID 29154799].
CRHR1 is in a complex with CRH; RORA.